Pathway figure: Cellular mechanism of HSC activation in the liver
Paper: Mechanosignaling via Integrins: Pivotal Players in Liver Fibrosis Progression and Therapy. Aigul Sharip, et al. Cells. 2025 Feb;14(4). PMC11854242, F1
Text mining of the figure suggests these Homo sapiens genes: IL6, IL1A, IL1B, CCL2, TNF, PDGFA, PDGFB, PDGFC, PDGFD, TGFB1, TGFB2, TGFB3, CCL5, FUT1

Caption: Overview of the cellular mechanism of HSC activation in the liver. Chronic injury to hepatocytes caused by infections, drugs, toxins, alcohol abuse, or metabolic liver disease leads to hepatocyte death and the release of DAMPs, apoptotic bodies, and ROS. These signals activate quiescent HSCs, stimulate resident Kupffer cells, and recruit additional immune cells, setting off complex, multidirectional interactions that promote the transdifferentiation of HSCs into proliferative, ECM-producing myofibroblasts. Kupffer cells and recruited macrophages respond to DAMPs by producing a wide array of proinflammatory cytokines and chemokines. This proinflammatory milieu helps recruit both innate and adaptive immune cells, amplifying profibrogenic pathways throughout the liver. In particular, Kupffer cells secrete IL-6 and TNFα, both of which are strongly proinflammatory. TNFα also induces hepatocyte apoptosis and neutrophil activation, which further supports HSC survival and proliferation. Certain chemokines, such as CCL2 and CCL5, play pivotal roles in immune cell recruitment. CCL2 activates Kupffer cells in an autocrine manner while also inducing proinflammatory gene expression in HSCs; both CCL2 and CCL5 help recruit additional immune cells. Moreover, CCL5 itself recruits and activates HSCs. Kupffer cells also increase the survival of activated HSCs by releasing PDGF, a primary mitogen for HSCs, and TGFβ. Once activated, HSCs secrete latent TGFβ, establishing an autocrine positive feedback loop that maintains their activated state. HSCs are recognized as the predominant source of myofibroblasts in liver fibrosis, producing up to 90% of the ECM in this context. The ongoing release of proinflammatory factors, growth factors, and cytokines combined with autocrine stimulation by TGFβ ultimately drives HSC activation, ECM deposition, and the progression of fibrosis. Abbreviations: CCL, C-C motif chemokine ligand; CX3CL3, C-X3-C motif chemokine ligand 1; DAMP, damage-associated molecular pattern; ECM, extracellular matrix; HSC, hepatic stellate cell; IL, interleukin; PDGF, platelet-derived growth factor; ROS, reactive oxygen species; TGF-β, transforming growth factor beta; TNF-α, tumor necrosis factor-alpha. The figure was generated using biorender.com, accessed on 14 January 2025
